# Kv1.6
Class: voltage-gated ion channel
Family: Voltage-gated potassium channels (Kv)
Genes: human KCNA6; mouse Kcna6; rat Kcna6

Ligands:
α-dendrotoxin (channel blocker, non-selective; pIC50 7.7; human; PMID 2347305)
ShK Toxin (channel blocker; pIC50 9.8; rat; PMID 9830012)
[125I]α-DTX (channel blocker; pKd 10.4; rat; PMID 11707459)
[125I]BgK (W5Y / Y26F) (channel blocker; pKd 11.4; rat; PMID 11707459)
charybdotoxin (channel blocker; pIC50 9.0; human; PMID 2347305)
conopeptide Y-PI1 (channel blocker, pore blocker; pIC50 6.8; rat; PMID 18505731)
hongotoxin-1 (channel blocker; pKd 11.0; rat; PMID 9446567)
mast cell degranulating peptide (channel blocker; pIC50 8.0; human; PMID 2347305)
tetraethylammonium (channel blocker, non-selective; pIC50 2.2; human; PMID 2347305)